Organism: Mus musculus

Ligands in cell-cell communication lists:
1. Cntn4 (Contactin-4): listed by Baccin 2020, Cain 2020, ConnectomeDB2025, LIANA mouse consensus, Skelly 2018; secreted ligand; curators' verdict: not expressed; PMID 20133774
2. Cntn3 (Contactin-3): listed by ConnectomeDB2025, LIANA mouse consensus; PMID 20133774
3. Cntn6 (Contactin-6): listed by ConnectomeDB2025, LIANA mouse consensus; PMID 20133774
4. Cdh2 (Cadherin-2): listed by NicheNet v1; predicted
5. Cntn5 (Contactin-5): listed by ConnectomeDB2025; PMID 20133774
6. Ctnnb1 (Catenin beta-1): listed by Ding 2016

Receptor: Ptprg
Protein name: Receptor-type tyrosine-protein phosphatase gamma